MNXR186205: endo-1,3-beta-xylanase

Reaction: (1,3)-beta-xylobiose + (1,3)-beta-xylotetraose + (1,3)-beta-xylotriose = 13-BETA-D-XYLANS + H2O
Not balanced or not checked.
Compounds:
- (1,3)-beta-xylobiose (MNXM1107118; metacycM:CPD-13290), C10H18O9, charge 0, SMILES OC1OC[C@@H](O)[C@H](O[C@@H]2OC[C@@H](O)[C@H](O)[C@H]2O)[C@H]1O
- (1,3)-beta-xylotetraose (MNXM1107120; metacycM:CPD-13292), C20H34O17, charge 0, SMILES OC1OC[C@@H](O)[C@H](O[C@@H]2OC[C@@H](O)[C@H](O[C@@H]3OC[C@@H](O)[C@H](O[C@@H]4OC[C@@H](O)[C@H](O)[C@H]4O)[C@H]3O)[C@H]2O)[C@H]1O
- (1,3)-beta-xylotriose (MNXM1364470; metacycM:CPD-13291), C15H26O13, charge 0, SMILES OC1OC[C@@H](O)[C@H](O[C@@H]2OC[C@@H](O)[C@H](O[C@@H]3OC[C@@H](O)[C@H](O)[C@H]3O)[C@H]2O)[C@H]1O
- 13-BETA-D-XYLANS (MNXM733751; seedM:cpd21804), C15H24O13*2, charge 0, SMILES [*]O[C@@H]1OC[C@@H](O)[C@H](O[C@@H]2OC[C@@H](O)[C@H](O[C@@H]3OC[C@@H](O)[C@H](O[*])[C@H]3O)[C@H]2O)[C@H]1O
- H2O (WATER; mnx:WATER), H2O, charge 0, SMILES [H]O[H]
EC numbers: 3.2.1.32 (endo-1,3-beta-xylanase)

The same reaction in each source database:
- ModelSEED rxn45273: H2O + 13-BETA-D-XYLANS = (1,3)-beta-xylobiose + (1,3)-beta-xylotriose + (1,3)-beta-xylotetraose
